Automatic matches of the figure's words to Homo sapiens gene names (unchecked): CXCR4, PDGFA, IL1B, IL33, CCR2, CXCR2, CXCL10, TGFBR2, TGFBR1, IL6R, CCR5, IL13

Caption: Summary representation of current data revealing implication of different cytokines in AAA. (A) Aneurysm samples collected from patients are characterized by expression of pro-inflammatory cytokines on the transcriptome and protein levels. (B) Study on mice show that pharmacological or genetic blockade of L-10, IL-33, and canonical TGF-β signaling aggravate AAA course, whereas inhibition of TNF-α, IL-1β, IL-6, IL-12/IL-23, IL-17, CCR2, CXCR2, CXCR4 and the TGF-β noncanonical pathway attenuate the disease. At the same time, animal studies show controversial role of IL-4, IFN-γ and CXCL10. (C) Population genetics studies revealed that carriers of particular mutations of genes CCR2 (rs1799864), CCR5 (Delta-32), IL6 (rs1800796 and rs1800795), IL6R (rs12133641), IL10 (rs1800896), TGFB1 (rs1800469), TGFBR1 (rs1626340), TGFBR2 (rs1036095, rs4522809, rs1078985), and TNFA (rs1800629) have increased risk of AAA development.
Paper: Cytokines in Abdominal Aortic Aneurysm: Master Regulators With Clinical Application. Olesya A Puchenkova, et al. Biomark Insights. 2022;17:11772719221095676. PMC9052234, F2
Pathway figure: Cytokines in Abdominal Aortic Aneurysm: Master Regulators With Clinical Application
